Relations of Homo sapiens MIR647 in Comparative Toxicogenomics Database, through Pathway Commons

MIR647 is affected by 17beta-estradiol [PMID 31614463]; Carbon [PMID 26068961]; paraquat [PMID 25314302]; progesterone [PMID 22950660].